COPS6: pathway-derived functional interactions
Reactome functional interaction network. Organism: Homo sapiens.

- COPS6 acts on [catalysis, same complex] CUL4A, CUL4B, DDB1, DDB2, ERCC8, RBX1.
- COPS6 acts on [catalysis] ANKRD9, ASB1, ASB10, ASB11, ASB12, ASB13, ASB14, ASB15, ASB16, ASB17, ASB18, ASB2, ASB3, ASB4, ASB5, ASB6, ASB7, ASB8, ASB9, BTBD1, BTBD6, BTRC, CCDC22, CCNF, CISH, COMMD1, COP1, CUL1, CUL2, CUL3, CUL5, DCAF10, DCAF11, DCAF13, DCAF16, DCAF17, DCAF4, DCAF5, DCAF6, DCAF7, DCAF8, DCUN1D1, DDA1, DTL, ELOB, ELOC, FBXL12, FBXL13, FBXL14, FBXL15, FBXL16, FBXL18, FBXL19, FBXL20, FBXL21P, FBXL22, FBXL3, FBXL4, FBXL5, FBXL7, FBXL8, FBXO10, FBXO11, FBXO15, FBXO17, FBXO2, FBXO21, FBXO22, FBXO27, FBXO30, FBXO31, FBXO32, FBXO4, FBXO40, FBXO41, FBXO44, FBXO6, FBXO7, FBXO9, FBXW10, FBXW11, FBXW12, FBXW2, FBXW4, FBXW5, FBXW7, FBXW8, FBXW9, FEM1A, FEM1B, FEM1C, GAN, KBTBD13, KBTBD6, KBTBD7, KBTBD8, KCTD6, KCTD7, KEAP1, KLHL11, KLHL13, KLHL2, KLHL20, KLHL21, KLHL22, KLHL25, KLHL3, KLHL41, KLHL42, KLHL5, KLHL9, LMO7, LRR1, LRRC41, NEURL2, RBBP5, RBBP7, RNF7, SKP1, SKP2, SOCS2, SOCS3, SOCS5, SOCS6, SPSB1, SPSB2, SPSB3, SPSB4, TULP4, VHL, WDR5, WDTC1, WSB1, WSB2, ZBTB16.
- COPS6 is acted on by [activation] ACTB, ACTL6A, ACTR5, ACTR8, INO80, INO80B, INO80C, INO80D, INO80E, MCRS1, NFRKB, RUVBL1, TFPT, YY1.
- COPS6 is functionally linked, without direction, to [same complex, shared input] STON2, TOR1A.
- COPS6 is functionally linked, without direction, to [same complex] COPS2, COPS3, COPS4, COPS5, COPS7A, COPS7B, COPS8, GPS1.
- COPS6 is functionally linked, without direction, to [shared input] CCNH, CDK7, CETN2, ERCC2, ERCC3, ERCC6, GTF2H1, GTF2H2, GTF2H3, GTF2H4, GTF2H5, MNAT1, POLR2A, POLR2B, POLR2C, POLR2D, POLR2E, POLR2F, POLR2G, POLR2H, POLR2I, POLR2J, POLR2K, POLR2L, RAD23B, XPC.